Organism: Streptococcus mutans serotype c (strain ATCC 700610 / UA159)

Sub-pathway: D-glyceraldehyde 3-phosphate and glycerone phosphate from D-tagatose 6-phosphate
Step 1 of 2: Tagatose-6-phosphate kinase, gene lacC (SMU_1494), UniProt P26421, EC 2.7.1.144
  D-tagatofuranose 6-phosphate + ATP = D-tagatofuranose 1,6-bisphosphate + ADP + H(+) [RHEA:12420]
  Evidence for the pathway: by sequence model
Step 2 of 2: Tagatose 1,6-diphosphate aldolase 1, gene lacD1 (SMU_1493), UniProt P26425, EC 4.1.2.40
  D-tagatofuranose 1,6-bisphosphate = D-glyceraldehyde 3-phosphate + dihydroxyacetone phosphate [RHEA:22948]
Step 2 of 2: Tagatose 1,6-diphosphate aldolase 2, gene lacD2 (SMU_116), UniProt Q8DWE5, EC 4.1.2.40
  D-tagatofuranose 1,6-bisphosphate = D-glyceraldehyde 3-phosphate + dihydroxyacetone phosphate [RHEA:22948]

Pathway: D-tagatose 6-phosphate degradation (carbohydrate metabolism) in Streptococcus mutans serotype c (strain ATCC 700610 / UA159).
